Curated chemical-gene interactions, Comparative Toxicogenomics Database (part 3 of 10)
Organism: Mus musculus

- the compound promotes the reaction [CDK2 protein binds to and results in increased phosphorylation of CDKN1A protein] (PMID 21325496)
- CDK7 results in decreased susceptibility to the compound (PMID 22006019)
- aucubin inhibits the reaction [the compound results in increased expression of CDKN1A protein] (PMID 32504734)
- CDKN1A protein results in decreased susceptibility to the compound (PMID 21325496)
- Oleanolic Acid inhibits the reaction [the compound results in increased expression of CDKN1A protein] (PMID 31306688)
- SB 216763 inhibits the reaction [the compound results in increased expression of CDKN1A protein] (PMID 24560772)
- [the compound co-treated with RELB mutant form] results in increased expression of CELSR2 mRNA (PMID 23625948)
- CFLAR protein results in decreased susceptibility to the compound (PMID 20683665)
- leonurine inhibits the reaction [the compound results in increased expression of CHAC1 protein] (PMID 38670420)
- PRKDC protein mutant form promotes the reaction [the compound results in increased phosphorylation of CHEK1 protein] (PMID 21324906)
- MSH2 protein promotes the reaction [the compound results in increased phosphorylation of CHEK2 protein] (PMID 21285353)
- anemoside B4 inhibits the reaction [the compound results in increased phosphorylation of CHUK protein] (PMID 32991863)
- [the compound co-treated with RELB mutant form co-treated with TNF protein] results in decreased expression of CLDN1 mRNA (PMID 23625948)
- CLPTM1L mutant form results in increased susceptibility to the compound (PMID 24366883)
- IL6 gene mutant form promotes the reaction [the compound results in increased expression of CNTF mRNA] (PMID 19833167)
- [Phosphorus, Dietary co-treated with 1-(4-(6-bromobenzo(1,3)dioxol-5-yl)-3a,4,5,9b-tetrahydro-3H-cyclopenta(c)quinolin-8-yl)ethanone] inhibits the reaction [the compound results in increased expression of COL3A1 protein] (PMID 38795875)
- [the compound co-treated with RELB mutant form co-treated with TNF protein] results in increased expression of COL4A1 mRNA (PMID 23625948)
- [the compound co-treated with RELB mutant form co-treated with TNF protein] results in increased expression of COL4A2 mRNA (PMID 23625948)
- [the compound co-treated with RELB mutant form co-treated with TNF protein] results in decreased expression of COL4A5 mRNA (PMID 23625948)
- [the compound co-treated with RELB mutant form co-treated with TNF protein] results in decreased expression of COL6A2 mRNA (PMID 23625948)
- COMMD1 protein results in decreased susceptibility to the compound (PMID 20433422)
- the compound inhibits the reaction [[9,10-Dimethyl-1,2-benzanthracene co-treated with Croton Oil] results in increased expression of CRP protein] (PMID 37352108)
- the compound promotes the reaction [NPPC protein inhibits the reaction [[9,10-Dimethyl-1,2-benzanthracene co-treated with Croton Oil] results in increased expression of CRP protein]] (PMID 37352108)
- NPPC protein promotes the reaction [the compound inhibits the reaction [[9,10-Dimethyl-1,2-benzanthracene co-treated with Croton Oil] results in increased expression of CRP protein]] (PMID 37352108)
- [3-(4-dimethylamino-naphthalen-1-ylmethylene)-1,3-dihydro-indol-2-one co-treated with the compound] results in increased expression of CSF1 mRNA (PMID 34658261)
- [the compound co-treated with RELB mutant form] results in increased expression of CSF1 mRNA (PMID 23625948)
- [the compound co-treated with TNF protein] results in increased expression of CSF2 mRNA (PMID 23103562)
- [the compound co-treated with TNF protein] results in increased expression of CSF3 mRNA (PMID 23103562)
- nutlin 3 inhibits the reaction [the compound results in increased expression of CST3 protein] (PMID 32856486)
- [the compound co-treated with RELB mutant form co-treated with TNF protein] results in increased expression of CSTF3 mRNA (PMID 23625948)
- 8-(4-chloro-phenylthio)-2'-O-methyladenosine-3'-5'-cyclic monophosphate inhibits the reaction [the compound results in decreased localization of CTNNB1 protein] (PMID 21745194)
- CTNNB1 mutant form inhibits the reaction [SB 216763 inhibits the reaction [the compound results in increased expression of IL6 mRNA]] (PMID 24560772)
- CTNNB1 mutant form inhibits the reaction [SB 216763 inhibits the reaction [the compound results in increased expression of TNF mRNA]] (PMID 24560772)
- CTNNB1 protein results in decreased susceptibility to the compound (PMID 24560772)
- Lithium Chloride inhibits the reaction [the compound results in decreased expression of CTNNB1 protein] (PMID 39608515)
- Lithium Chloride inhibits the reaction [PTC-209 inhibits the reaction [the compound results in increased expression of CTNNB1 mRNA]] (PMID 39608515)
- pevonedistat inhibits the reaction [the compound results in decreased expression of CTNNB1 mRNA] (PMID 34476871)
- PTC-209 inhibits the reaction [the compound results in increased expression of CTNNB1 mRNA] (PMID 39608515)
- PTC-209 promotes the reaction [the compound results in decreased expression of CTNNB1 protein] (PMID 39608515)
- RAPGEF3 mutant form inhibits the reaction [8-(4-chloro-phenylthio)-2'-O-methyladenosine-3'-5'-cyclic monophosphate inhibits the reaction [the compound results in decreased localization of CTNNB1 protein]] (PMID 21745194)
- SB 216763 inhibits the reaction [the compound results in increased phosphorylation of CTNNB1 protein] (PMID 24560772)
- the compound inhibits the reaction [Lutein results in increased expression of CTSB mRNA] (PMID 24865317)
- [the compound co-treated with RELB mutant form co-treated with TNF protein] results in increased expression of CTSH mRNA (PMID 23625948)
- 4-methyl-N1-(3-phenylpropyl)benzene-1,2-diamine inhibits the reaction [the compound results in increased expression of CXCL1 protein] (PMID 26546572)
- [the compound co-treated with TNF protein] results in increased expression of CXCL1 mRNA (PMID 23103562)
- [the compound co-treated with TNF protein] results in increased expression of CXCL10 mRNA (PMID 23103562)
- [the compound co-treated with TNF protein] results in increased expression of CXCL11 mRNA (PMID 23103562)
- 3-(5-(2,3-dichlorophenyl)-1H-tetrazol-1-yl)methylpyridine inhibits the reaction [the compound results in increased expression of CXCL15 protein] (PMID 25308879)
- [the compound co-treated with TNF protein] results in increased expression of CXCL16 mRNA (PMID 23103562)
- [the compound co-treated with TNF protein] results in increased expression of CXCL2 mRNA (PMID 23103562)
- pirinixic acid inhibits the reaction [the compound results in increased expression of CXCL2 mRNA] (PMID 15814532)
- [the compound co-treated with TNF protein] results in increased expression of CXCL3 mRNA (PMID 23103562)
- [the compound co-treated with Lutein] results in decreased expression of CYBA mRNA (PMID 24865317)
- erdosteine inhibits the reaction [the compound affects the localization of CYCS protein] (PMID 26193055)
- Quercetin inhibits the reaction [the compound affects the localization of CYCS protein] (PMID 38490643)
- Chlorogenic Acid inhibits the reaction [the compound results in increased expression of CYP2E1 protein] (PMID 25043994)
- the compound results in increased expression of and results in increased activity of CYP2E1 protein (PMID 21616140)
- Luteolin inhibits the reaction [the compound results in increased expression of CYP2E1 protein] (PMID 23770416)
- [the compound co-treated with RELB mutant form co-treated with TNF protein] results in decreased expression of CYP39A1 mRNA (PMID 23625948)
- [the compound co-treated with RELB mutant form co-treated with TNF protein] results in decreased expression of CYP3A13 mRNA (PMID 23625948)
- DCN protein inhibits the reaction [TGFB1 protein results in decreased susceptibility to [Cyclophosphamide co-treated with the compound co-treated with Melphalan co-treated with Thiotepa]] (PMID 9509296)
- sarpogrelate inhibits the reaction [the compound results in increased expression of DDC protein] (PMID 34560070)
- Acetylcysteine inhibits the reaction [the compound results in increased expression of DDIT3 protein] (PMID 21616140)
- Acetylcysteine inhibits the reaction [salubrinal promotes the reaction [the compound results in increased expression of DDIT3 protein]] (PMID 21616140)
- arachidonyl-2-chloroethylamide inhibits the reaction [the compound results in increased expression of DDIT3 protein] (PMID 31256211)
- cyclohexyl carbamic acid 3'-carbamoylbiphenyl-3-yl ester inhibits the reaction [the compound results in increased expression of DDIT3 protein] (PMID 31256211)
- ferrostatin-1 inhibits the reaction [the compound results in increased expression of DDIT3 protein] (PMID 38670420)
- leonurine inhibits the reaction [the compound results in increased expression of DDIT3 protein] (PMID 38670420)
- Linagliptin inhibits the reaction [the compound results in increased expression of DDIT3 mRNA] (PMID 32567747)
- PRMT3 protein affects the reaction [the compound results in increased expression of DDIT3 protein] (PMID 31256211)
- rosamultin inhibits the reaction [the compound results in increased expression of DDIT3 protein] (PMID 34533242)
- salubrinal promotes the reaction [the compound results in increased expression of DDIT3 protein] (PMID 21616140)
- [the compound co-treated with RELB mutant form co-treated with TNF protein] results in increased expression of DENND2C mRNA (PMID 23625948)
- Melatonin inhibits the reaction [the compound results in decreased expression of ECHS1 mRNA] (PMID 35367536)
- 2-(4-(2-carboxyethyl)phenethylamino)-5'-N-ethylcarboxamidoadenosine inhibits the reaction [[Phosphorus, Dietary co-treated with the compound] results in increased expression of EDN1 protein] (PMID 39332792)
- [Phosphorus, Dietary co-treated with the compound] results in increased expression of EDN1 protein (PMID 39332792)
- 2-(4-(2-carboxyethyl)phenethylamino)-5'-N-ethylcarboxamidoadenosine inhibits the reaction [[Phosphorus, Dietary co-treated with the compound] results in increased expression of EDNRA protein] (PMID 39332792)
- [Phosphorus, Dietary co-treated with the compound] results in increased expression of EDNRA protein (PMID 39332792)
- [Phosphorus, Dietary co-treated with the compound co-treated with 2-(4-(2-carboxyethyl)phenethylamino)-5'-N-ethylcarboxamidoadenosine] results in increased expression of EDNRB protein (PMID 39332792)
- the compound promotes the reaction [PRKDC protein binds to EGFR protein] (PMID 21266349)
- Acetylcysteine inhibits the reaction [the compound results in increased phosphorylation of EIF2A protein] (PMID 21616140)
- Acetylcysteine inhibits the reaction [salubrinal promotes the reaction [the compound results in increased phosphorylation of EIF2A protein]] (PMID 21616140)
- salubrinal promotes the reaction [the compound results in increased phosphorylation of EIF2A protein] (PMID 21616140)
- 4-methyl-N1-(3-phenylpropyl)benzene-1,2-diamine inhibits the reaction [the compound results in increased expression of EIF2AK2 mRNA] (PMID 26546572)
- ferrostatin-1 inhibits the reaction [the compound results in increased expression of EIF2AK3 protein] (PMID 38670420)
- leonurine inhibits the reaction [the compound results in increased expression of EIF2AK3 protein] (PMID 38670420)
- EIF3A results in increased susceptibility to the compound (PMID 21610145)
- [the compound co-treated with RELB mutant form co-treated with TNF protein] results in increased expression of ELOVL4 mRNA (PMID 23625948)
- [PIWIL2 protein co-treated with the compound] results in decreased expression of EP300 protein (PMID 21310163)
- [the compound co-treated with RELB mutant form co-treated with TNF protein] results in increased expression of EPHB3 mRNA (PMID 23625948)
- Edaravone inhibits the reaction [the compound results in decreased expression of EPHX2 protein] (PMID 26165641)
- ERCC1 results in decreased susceptibility to the compound (PMID 21722328)
- [the compound co-treated with Lutein] results in decreased expression of ERCC2 mRNA (PMID 24865317)
- ERCC6 protein results in decreased susceptibility to the compound (PMID 21324906)
- 4-methyl-N1-(3-phenylpropyl)benzene-1,2-diamine inhibits the reaction [the compound results in increased expression of F2R mRNA] (PMID 26546572)
- the compound promotes the reaction [PRMT3 protein binds to FAAH protein] (PMID 31256211)
- [the compound co-treated with Vinorelbine] results in increased expression of FAS protein (PMID 21544650)
- [the compound co-treated with Vinorelbine] results in decreased expression of FASL mRNA (PMID 21544650)
- FASL protein results in increased susceptibility to the compound (PMID 9182976)
- [the compound co-treated with RELB mutant form co-treated with TNF protein] results in decreased expression of FBLN2 mRNA (PMID 23625948)
- [3-(4-dimethylamino-naphthalen-1-ylmethylene)-1,3-dihydro-indol-2-one co-treated with the compound] results in increased expression of FLT4 protein (PMID 34658261)
- 1,3-dimethylthiourea inhibits the reaction [the compound results in increased expression of FOS mRNA] (PMID 23384965)
- the compound inhibits the reaction [[9,10-Dimethyl-1,2-benzanthracene co-treated with Croton Oil] results in increased expression of FOS mRNA] (PMID 37352108)
- the compound promotes the reaction [NPPC protein inhibits the reaction [[9,10-Dimethyl-1,2-benzanthracene co-treated with Croton Oil] results in increased expression of FOS mRNA]] (PMID 37352108)
- MIR155 gene mutant form promotes the reaction [the compound results in increased expression of FOS mRNA] (PMID 25015656)
- MIR155 gene mutant form promotes the reaction [the compound results in increased expression of FOS protein] (PMID 25015656)
- NPPC protein promotes the reaction [the compound inhibits the reaction [[9,10-Dimethyl-1,2-benzanthracene co-treated with Croton Oil] results in increased expression of FOS mRNA]] (PMID 37352108)
- aucubin inhibits the reaction [the compound results in increased expression of and results in increased phosphorylation of FOXO3 protein] (PMID 32504734)
- the compound results in increased expression of and results in increased phosphorylation of FOXO3 protein (PMID 32504734)
- Rutin inhibits the reaction [the compound affects the localization of FOXO3 protein] (PMID 33031932)
- the compound inhibits the reaction [Benzo(a)pyrene results in increased expression of FOXP3 mRNA] (PMID 34437932)
- [the compound co-treated with RELB mutant form co-treated with TNF protein] results in decreased expression of FRK mRNA (PMID 23625948)
- [the compound co-treated with RELB mutant form co-treated with TNF protein] results in decreased expression of FRMD4B mRNA (PMID 23625948)
- FSTL1 protein inhibits the reaction [the compound results in increased expression of IL1B protein] (PMID 20861081)
- [the compound co-treated with RELB mutant form co-treated with TNF protein] results in increased expression of FUBP1 mRNA (PMID 23625948)
- [the compound co-treated with Lutein] results in decreased expression of GAB1 mRNA (PMID 24865317)
- [Etoposide co-treated with the compound co-treated with Bleomycin] results in decreased expression of GANAB protein (PMID 29733421)
- [the compound co-treated with RELB mutant form co-treated with TNF protein] results in decreased expression of GBE1 mRNA (PMID 23625948)
- 2-tert-butylhydroquinone inhibits the reaction [the compound results in decreased expression of GCLC mRNA] (PMID 32428544)
- NFE2L2 protein promotes the reaction [the compound results in increased expression of GCLC mRNA] (PMID 20605904)
- NFE2L2 protein promotes the reaction [the compound results in increased expression of GCLC protein] (PMID 20605904)
- gap 27 peptide inhibits the reaction [the compound results in increased expression of GJA1 protein] (PMID 34785303)
- [the compound co-treated with RELB mutant form co-treated with TNF protein] results in increased expression of GJB2 mRNA (PMID 23625948)
- Resveratrol affects the reaction [the compound results in increased activity of GPT protein] (PMID 28606469)
- Rutin inhibits the reaction [the compound results in increased expression of GPT protein] (PMID 32787450)
- the compound inhibits the reaction [Lutein results in increased expression of GPX1 mRNA] (PMID 24865317)
- [Lutein co-treated with the compound] results in increased expression of GPX2 mRNA (PMID 24865317)
- [the compound co-treated with Lutein] results in decreased expression of GPX3 mRNA (PMID 24865317)
- Chloroquine inhibits the reaction [the compound results in decreased expression of GPX4 protein] (PMID 34302894)
- Deferoxamine inhibits the reaction [the compound results in decreased expression of GPX4 protein] (PMID 38056807)
- ferrostatin-1 inhibits the reaction [the compound results in decreased expression of GPX4 protein] (PMID 34302894, 38056807, 38670420)
- gap 27 peptide inhibits the reaction [the compound results in decreased expression of GPX4 protein] (PMID 34785303)
- leonurine inhibits the reaction [the compound results in decreased expression of GPX4 protein] (PMID 38670420)
- Rosiglitazone inhibits the reaction [the compound results in decreased expression of GPX4 protein] (PMID 38056807)
- [the compound co-treated with RELB mutant form] results in increased expression of GRB10 mRNA (PMID 23625948)
- cordycepin inhibits the reaction [the compound results in increased expression of GSK3B protein] (PMID 38014886)
- GSK3B protein affects the reaction [the compound results in decreased expression of NFE2L2 protein] (PMID 38014886)
- Lithium Chloride promotes the reaction [the compound results in increased phosphorylation of GSK3B protein] (PMID 31220555, 39608515)
- Lithium Chloride promotes the reaction [PTC-209 inhibits the reaction [the compound results in increased expression of GSK3B mRNA]] (PMID 39608515)
- PTC-209 inhibits the reaction [the compound results in increased expression of GSK3B mRNA] (PMID 39608515)
- [the compound co-treated with Lutein] results in decreased expression of GSR mRNA (PMID 24865317)
- the compound inhibits the reaction [the compound results in decreased activity of GSR protein] (PMID 22987311)
- [Cyclophosphamide co-treated with the compound co-treated with Carmustine] results in decreased activity of GSR protein (PMID 12114195)
- [[Cyclophosphamide co-treated with the compound co-treated with Carmustine] results in decreased activity of GSR protein] which results in increased abundance of Glutathione Disulfide (PMID 12114195)
- [2-tert-butylhydroquinone co-treated with the compound] results in increased expression of GSS mRNA (PMID 32428544)
- [the compound co-treated with Lutein] results in decreased expression of GSTK1 mRNA (PMID 24865317)
- [2-tert-butylhydroquinone co-treated with the compound] results in increased expression of GSTM1 mRNA (PMID 32428544)
- erdosteine inhibits the reaction [the compound results in increased phosphorylation of H2AX protein] (PMID 26193055)
- Lovastatin inhibits the reaction [the compound results in increased expression of H2AX protein modified form] (PMID 26739623)
- PRKDC protein mutant form promotes the reaction [the compound results in increased phosphorylation of H2AX protein] (PMID 21324906)
- [the compound co-treated with RELB mutant form co-treated with TNF protein] results in decreased expression of HACD4 mRNA (PMID 23625948)
- MIR486 mRNA affects the reaction [the compound results in decreased expression of HAT1 protein] (PMID 35279909)
- 2-(4-(2-carboxyethyl)phenethylamino)-5'-N-ethylcarboxamidoadenosine inhibits the reaction [[Phosphorus, Dietary co-treated with the compound] results in increased expression of HAVCR1 protein] (PMID 39332792)
- [3-(4-dimethylamino-naphthalen-1-ylmethylene)-1,3-dihydro-indol-2-one co-treated with the compound] results in increased expression of HAVCR1 protein (PMID 34658261)
- 6-chloro-2,3,4,9-tetrahydro-1H-carbazole-1-carboxamide inhibits the reaction [Resveratrol inhibits the reaction [the compound results in increased expression of HAVCR1 protein]] (PMID 21593185)
- ferrostatin-1 inhibits the reaction [the compound results in increased expression of HAVCR1 mRNA] (PMID 34785303)
- gap 27 peptide inhibits the reaction [the compound results in increased expression of HAVCR1 mRNA] (PMID 34785303)
- Inositol inhibits the reaction [the compound results in increased expression of HAVCR1 protein] (PMID 37863467)
- madecassoside inhibits the reaction [the compound results in increased expression of HAVCR1 mRNA] (PMID 37087747)
- MIR486 mRNA affects the reaction [the compound results in increased expression of HAVCR1 mRNA] (PMID 35279909)
- Ondansetron promotes the reaction [the compound results in increased expression of HAVCR1 mRNA] (PMID 24001450)
- [Phosphorus, Dietary co-treated with the compound] results in increased expression of HAVCR1 protein (PMID 39332792)
- Resveratrol inhibits the reaction [the compound results in increased expression of HAVCR1 protein] (PMID 21593185)
- salubrinal promotes the reaction [the compound results in increased expression of HAVCR1 mRNA] (PMID 21616140)
- SLC47A1 gene mutant form promotes the reaction [the compound results in increased expression of HAVCR1 mRNA] (PMID 24001450)
- nutlin 3 inhibits the reaction [the compound results in increased expression of HES1 protein] (PMID 32856486)
- [the compound co-treated with RELB mutant form co-treated with TNF protein] results in increased expression of HEY2 mRNA (PMID 23625948)
- 1,3-dimethylthiourea inhibits the reaction [[the compound co-treated with IL6 gene mutant form] results in increased expression of HMOX1 mRNA] (PMID 23384965)
- 1,3-dimethylthiourea inhibits the reaction [the compound results in increased expression of HMOX1 mRNA] (PMID 15701814)
- [2-tert-butylhydroquinone co-treated with the compound] results in increased expression of HMOX1 mRNA (PMID 32428544)
- [3-(4-dimethylamino-naphthalen-1-ylmethylene)-1,3-dihydro-indol-2-one co-treated with the compound] results in increased expression of HMOX1 mRNA (PMID 34658261)
- [3-(4-dimethylamino-naphthalen-1-ylmethylene)-1,3-dihydro-indol-2-one co-treated with the compound] results in increased expression of HMOX1 protein (PMID 34658261)
- aucubin inhibits the reaction [the compound results in increased expression of HMOX1 protein] (PMID 32504734)
- Chlorogenic Acid inhibits the reaction [the compound results in increased expression of HMOX1 protein] (PMID 25043994)
- [the compound co-treated with IL6 gene mutant form] results in increased expression of HMOX1 mRNA (PMID 23384965)
- Hemin promotes the reaction [the compound results in increased expression of HMOX1 protein] (PMID 27815112)
- hesperetin promotes the reaction [the compound results in increased expression of HMOX1 protein] (PMID 31153982)
- IL6 gene mutant form promotes the reaction [the compound results in increased expression of HMOX1 mRNA] (PMID 19833167)
- NFE2L2 protein promotes the reaction [the compound results in increased expression of HMOX1 mRNA] (PMID 20605904)
- NFE2L2 protein promotes the reaction [the compound results in increased expression of HMOX1 protein] (PMID 20605904)
- salvianolic acid B inhibits the reaction [the compound results in decreased expression of HMOX1 mRNA] (PMID 33952797)
- zinc protoporphyrin inhibits the reaction [the compound results in increased expression of HMOX1 protein] (PMID 27815112)
- [the compound co-treated with RELB mutant form co-treated with TNF protein] results in decreased expression of HSD17B11 mRNA (PMID 23625948)
- Linagliptin inhibits the reaction [the compound results in increased expression of HSPA5 mRNA] (PMID 32567747)
- HSPE1 protein results in decreased susceptibility to the compound (PMID 20828243)
- Carnosine inhibits the reaction [the compound results in increased expression of ICAM1 mRNA] (PMID 29191451)
- pirinixic acid inhibits the reaction [the compound results in increased expression of ICAM1 mRNA] (PMID 15814532)
- [the compound co-treated with Lutein] results in decreased expression of IDH1 mRNA (PMID 24865317)
- 4-methyl-N1-(3-phenylpropyl)benzene-1,2-diamine inhibits the reaction [the compound results in increased expression of IFNG mRNA] (PMID 26546572)
- pirinixic acid inhibits the reaction [the compound results in increased expression of IFNG mRNA] (PMID 15814532)
- [the compound co-treated with Lutein] results in decreased expression of IFT172 mRNA (PMID 24865317)
- anemoside B4 inhibits the reaction [the compound results in increased phosphorylation of IKBKB protein] (PMID 32991863)
- IKBKB protein affects the susceptibility to the compound (PMID 20159942)
- 4-methyl-N1-(3-phenylpropyl)benzene-1,2-diamine inhibits the reaction [the compound results in increased expression of IL10 mRNA] (PMID 26546572)
- Carnosine inhibits the reaction [the compound results in increased expression of IL10 mRNA] (PMID 29191451)
- [the compound co-treated with Vinorelbine] results in decreased expression of IL10 mRNA (PMID 21544650)
- Curcumin inhibits the reaction [the compound results in decreased expression of IL10 protein] (PMID 36178099)
- [the compound co-treated with TNF protein] results in increased expression of IL11 mRNA (PMID 23103562)
- [the compound co-treated with RELB mutant form] results in decreased expression of IL15RA mRNA (PMID 23625948)
- Curcumin inhibits the reaction [the compound results in increased expression of IL17A protein] (PMID 36178099)
- the compound inhibits the reaction [[9,10-Dimethyl-1,2-benzanthracene co-treated with Croton Oil] results in increased expression of IL1A mRNA] (PMID 37352108)
- the compound promotes the reaction [NPPC protein inhibits the reaction [[9,10-Dimethyl-1,2-benzanthracene co-treated with Croton Oil] results in increased expression of IL1A mRNA]] (PMID 37352108)
- NPPC protein promotes the reaction [the compound inhibits the reaction [[9,10-Dimethyl-1,2-benzanthracene co-treated with Croton Oil] results in increased expression of IL1A mRNA]] (PMID 37352108)
- 3-(5-(2,3-dichlorophenyl)-1H-tetrazol-1-yl)methylpyridine inhibits the reaction [the compound results in increased expression of IL1B protein] (PMID 25308879)
- anemoside B4 inhibits the reaction [the compound results in increased expression of IL1B protein] (PMID 32991863)
- Aspirin inhibits the reaction [the compound results in increased expression of IL1B mRNA] (PMID 37179038)
- astilbin inhibits the reaction [the compound results in increased expression of IL1B protein] (PMID 29471006)
- Celecoxib inhibits the reaction [the compound results in increased expression of IL1B protein] (PMID 20844471)
- [the compound co-treated with Lipopolysaccharides] results in increased expression of IL1B protein (PMID 21148032)
- the compound inhibits the reaction [[9,10-Dimethyl-1,2-benzanthracene co-treated with Croton Oil] results in increased expression of IL1B mRNA] (PMID 37352108)
- [the compound promotes the reaction [Lipopolysaccharides binds to TLR4 protein]] which results in increased expression of IL1B protein (PMID 21148032)
- the compound promotes the reaction [NPPC protein inhibits the reaction [[9,10-Dimethyl-1,2-benzanthracene co-treated with Croton Oil] results in increased expression of IL1B mRNA]] (PMID 37352108)
- Curcumin inhibits the reaction [the compound results in increased expression of IL1B protein] (PMID 36178099)
- erdosteine inhibits the reaction [the compound results in increased expression of IL1B mRNA] (PMID 26193055)
- erdosteine inhibits the reaction [the compound results in increased expression of IL1B protein] (PMID 26193055)
- ginsenoside Rg3 inhibits the reaction [the compound results in increased expression of IL1B protein] (PMID 34423507)

Compound: Cisplatin (MeSH D002945)
